Possible Homo sapiens genes, matched automatically to the figure's text: EGF, NF2, RASSF5, MST1, LATS1, LATS2

Caption: A simple scheme of the Hippo pathway in mammalian cells. NF2 and RASSF family proteins (e.g. RASSF5) function upstream and facilitate the activation of Mst1/2. MST1/2 and MAP4Ks relay diversified extracellular and intracellular signals, and activate LATS1/2 and NDR1/2, which cause inhibitory phosphorylation of YAP/TAZ. When Hippo signaling is attenuated, activated YAP/TAZ translocate into nuclei and recruit TEAD transcription factors to regulate cell proliferation, survival, and stemness.
Paper: The Crosstalk Between Hippo-YAP Pathway and Innate Immunity. Shuai Wang, et al. Front Immunol. 2020;11:323. PMC7056731, F1
Pathway figure: Simple scheme of the Hippo pathway in mammalian cells
